Vdr: innate immunity interactions
Curated in InnateDB. Organism: Mus musculus.

MED1 physically interacts with Vdr (physical interaction). pull down, PMID 10891484
Nfkbia interacts with Vdr (physical association). chromatin immunoprecipitation assays, fibroblast, embryonic fibroblast cell line, PMID 19931640
Relb physically interacts with Vdr (physical interaction). chromatin immunoprecipitation assays, dendritic cell, bone marrow, PMID 16239345
Vdr interacts with Sema3b (physical association; Sema3b dna). chromatin immunoprecipitation assay, osteoblast, bone, PMID 28189595
Vdr interacts with Sema3f (physical association; Sema3f dna). chromatin immunoprecipitation assay, osteoblast, bone, PMID 28189595